Serotonin biosynthesis in Macaca mulatta (Rhesus macaque)

Class: Aromatic compound metabolism

Sub-pathway: serotonin from L-tryptophan
Step 1 of 2: Tryptophan 5-hydroxylase 2, gene TPH2, UniProt Q2HZ26, EC 1.14.16.4
  (6R)-L-erythro-5,6,7,8-tetrahydrobiopterin + L-tryptophan + O2 = 5-hydroxy-L-tryptophan + (4aS,6R)-4a-hydroxy-L-erythro-5,6,7,8-tetrahydrobiopterin [RHEA:16709]
  Cofactors: Fe(2+)
